A KEGG ortholog group

[Diseases]
  Neurodevelopmental disorder with defects of ubiquitin-proteasome system (H02715)

[Functional classification]
  KEGG Orthology (KO) > Brite Hierarchies > Protein families: genetic information processing > Transcription factors
  KEGG Orthology (KO) > Brite Hierarchies > Protein families: genetic information processing > Ubiquitin system
  Transcription factors > Eukaryotic type > Zinc finger > Other zinc fingers
  Ubiquitin system > Ubiquitin ligases (E3) > Atypical E3

This ortholog is interferon regulatory factor 2-binding protein.
KEGG ortholog K22383
Symbol: IRF2BP

[Genes in model organisms]
  Homo sapiens (human): IRF2BP1, IRF2BPL
  Mus musculus (house mouse): Irf2bpl, Irf2bp1
  Drosophila melanogaster (fruit fly): Pits
  Caenorhabditis elegans (nematode): ifbp-1
  Rattus norvegicus (rat): Irf2bp1, Irf2bpl
  Danio rerio (zebrafish): irf2bpl, irf2bp1

[References]
  Childs KS and Goodbourn S. Identification of novel co-repressor molecules for Interferon Regulatory Factor-2. Nucleic Acids Res 31:3016-26 (2003) doi:10.1093/nar/gkg431
  Higashimori A et al. Forkhead Box F2 Suppresses Gastric Cancer through a Novel FOXF2-IRF2BPL-beta-Catenin Signaling Axis. Cancer Res 78:1643-1656 (2018) doi:10.1158/0008-5472.CAN-17-2403
